# Meclofenoxate
KEGG drug group DG00975

[Members]
  D00993  Meclofenoxate (INN)
  D02243  Meclofenoxate hydrochloride (JP18)

[Comment]
  ATC code: N06BX01
